# BIRC3
Organism: Homo sapiens
Identifier: Q13489
Protein name: Baculoviral IAP repeat-containing protein 3

Regulation collected from pathway and interaction resources:
1. TRAF2 (TNF receptor-associated factor 2) activates BIRC3 [Cui2007, HINT, HPRD, InnateDB, IntAct, Lit-BM-17, NetPath, SIGNOR, SPIKE, Wang; PMID 11907583, 16282325, 16891304, 18997794, 20385093, 20562859, 23007157, 23524849, 33961781, 8548810, 8643514, 9384571, 21988832, 25241761, 10753917, 19815541, 21331077, 23543740, 24464131, 18606850, 18621737, 18997792, 18981220, 16713569]
2. BIRC3 (Baculoviral IAP repeat-containing protein 3) inhibits BIRC3 [HINT, InnateDB, Lit-BM-17, SIGNOR; PMID 11724934, 11907583, 18570872, 18784070, 19810754, 19923725, 20940148, 21113135, 21393245, 23871895, 25065467, 25275296, 29191979, 34938412, 14960576, 15078891, 15147886]
3. DIABLO (Diablo IAP-binding mitochondrial protein) inhibits (majority of sources) or activates BIRC3 [ACSN, Cui2007, HINT, HPRD, InnateDB, IntAct, NetPath, SIGNOR, SPIKE, Wang; PMID 18022362, 18022363, 10929712, 12525502, 14960576, 16282325, 25065467, 33961781, 11606597, 18485876, 10929711, 17145710]
4. HTRA2 (Serine protease HTRA2, mitochondrial) inhibits BIRC3 [HINT, HPRD, InnateDB, SPIKE; PMID 11583623, 12865429, 11606597]
5. NFKB1 (Nuclear factor NF-kappa-B p105 subunit) activates BIRC3 [ACSN, Wang; PMID 9294162, 9733516]
6. BIRC6+RPS27A complex activates BIRC3 [SIGNOR; PMID 34199813]
7. BIRC6+UBA52 complex activates BIRC3 [SIGNOR; PMID 34199813]
8. BIRC6+UBB complex activates BIRC3 [SIGNOR; PMID 34199813]
9. BIRC6+UBC complex activates BIRC3 [SIGNOR; PMID 34199813]
10. EIF2AK3 (Eukaryotic translation initiation factor 2-alpha kinase 3) activates BIRC3 [SPIKE; PMID 19029953]
11. PELI1 (E3 ubiquitin-protein ligase pellino homolog 1) activates BIRC3 [SIGNOR; PMID 27248820]
12. RPS27A+UBE2A complex activates BIRC3 [SIGNOR; PMID 34199813]
13. RPS27A+UBE2B complex activates BIRC3 [SIGNOR; PMID 34199813]
14. RPS27A+UBE2C complex activates BIRC3 [SIGNOR; PMID 34199813]
15. RPS27A+UBE2D1 complex activates BIRC3 [SIGNOR; PMID 34199813]
16. RPS27A+UBE2D2 complex activates BIRC3 [SIGNOR; PMID 34199813]
17. RPS27A+UBE2D3 complex activates BIRC3 [SIGNOR; PMID 34199813]
18. RPS27A+UBE2D4 complex activates BIRC3 [SIGNOR; PMID 34199813]
19. RPS27A+UBE2E1 complex activates BIRC3 [SIGNOR; PMID 34199813]
20. RPS27A+UBE2E2 complex activates BIRC3 [SIGNOR; PMID 34199813]
21. RPS27A+UBE2E3 complex activates BIRC3 [SIGNOR; PMID 34199813]
22. RPS27A+UBE2G1 complex activates BIRC3 [SIGNOR; PMID 34199813]
23. RPS27A+UBE2G2 complex activates BIRC3 [SIGNOR; PMID 34199813]
24. RPS27A+UBE2H complex activates BIRC3 [SIGNOR; PMID 34199813]
25. RPS27A+UBE2I complex activates BIRC3 [SIGNOR; PMID 34199813]
26. RPS27A+UBE2J1 complex activates BIRC3 [SIGNOR; PMID 34199813]
27. RPS27A+UBE2J2 complex activates BIRC3 [SIGNOR; PMID 34199813]
28. RPS27A+UBE2K complex activates BIRC3 [SIGNOR; PMID 34199813]
29. RPS27A+UBE2L3 complex activates BIRC3 [SIGNOR; PMID 34199813]
30. RPS27A+UBE2L5 complex activates BIRC3 [SIGNOR; PMID 34199813]
31. RPS27A+UBE2L6 complex activates BIRC3 [SIGNOR; PMID 34199813]
32. RPS27A+UBE2M complex activates BIRC3 [SIGNOR; PMID 34199813]
33. RPS27A+UBE2N complex activates BIRC3 [SIGNOR; PMID 34199813]
34. RPS27A+UBE2NL complex activates BIRC3 [SIGNOR; PMID 34199813]
35. RPS27A+UBE2Q1 complex activates BIRC3 [SIGNOR; PMID 34199813]
36. RPS27A+UBE2Q2 complex activates BIRC3 [SIGNOR; PMID 34199813]
37. RPS27A+UBE2R2 complex activates BIRC3 [SIGNOR; PMID 34199813]
38. RPS27A+UBE2S complex activates BIRC3 [SIGNOR; PMID 34199813]
39. RPS27A+UBE2T complex activates BIRC3 [SIGNOR; PMID 34199813]
40. RPS27A+UBE2U complex activates BIRC3 [SIGNOR; PMID 34199813]
41. RPS27A+UBE2V1 complex activates BIRC3 [SIGNOR; PMID 34199813]
42. RPS27A+UBE2V2 complex activates BIRC3 [SIGNOR; PMID 34199813]
43. RPS27A+UBE2W complex activates BIRC3 [SIGNOR; PMID 34199813]
44. RPS27A+UBE2Z complex activates BIRC3 [SIGNOR; PMID 34199813]
45. TP53 (Cellular tumor antigen p53) inhibits BIRC3 [SPIKE; PMID 16917513]
46. UBA52+UBE2A complex activates BIRC3 [SIGNOR; PMID 34199813]
47. UBA52+UBE2B complex activates BIRC3 [SIGNOR; PMID 34199813]
48. UBA52+UBE2C complex activates BIRC3 [SIGNOR; PMID 34199813]
49. UBA52+UBE2D1 complex activates BIRC3 [SIGNOR; PMID 34199813]
50. UBA52+UBE2D2 complex activates BIRC3 [SIGNOR; PMID 34199813]
51. UBA52+UBE2D3 complex activates BIRC3 [SIGNOR; PMID 34199813]
52. UBA52+UBE2D4 complex activates BIRC3 [SIGNOR; PMID 34199813]
53. UBA52+UBE2E1 complex activates BIRC3 [SIGNOR; PMID 34199813]
54. UBA52+UBE2E2 complex activates BIRC3 [SIGNOR; PMID 34199813]
55. UBA52+UBE2E3 complex activates BIRC3 [SIGNOR; PMID 34199813]
56. UBA52+UBE2G1 complex activates BIRC3 [SIGNOR; PMID 34199813]
57. UBA52+UBE2G2 complex activates BIRC3 [SIGNOR; PMID 34199813]
58. UBA52+UBE2H complex activates BIRC3 [SIGNOR; PMID 34199813]
59. UBA52+UBE2I complex activates BIRC3 [SIGNOR; PMID 34199813]
60. UBA52+UBE2J1 complex activates BIRC3 [SIGNOR; PMID 34199813]
61. UBA52+UBE2J2 complex activates BIRC3 [SIGNOR; PMID 34199813]
62. UBA52+UBE2K complex activates BIRC3 [SIGNOR; PMID 34199813]
63. UBA52+UBE2L3 complex activates BIRC3 [SIGNOR; PMID 34199813]
64. UBA52+UBE2L5 complex activates BIRC3 [SIGNOR; PMID 34199813]
65. UBA52+UBE2L6 complex activates BIRC3 [SIGNOR; PMID 34199813]
66. UBA52+UBE2M complex activates BIRC3 [SIGNOR; PMID 34199813]
67. UBA52+UBE2N complex activates BIRC3 [SIGNOR; PMID 34199813]
68. UBA52+UBE2NL complex activates BIRC3 [SIGNOR; PMID 34199813]
69. UBA52+UBE2Q1 complex activates BIRC3 [SIGNOR; PMID 34199813]
70. UBA52+UBE2Q2 complex activates BIRC3 [SIGNOR; PMID 34199813]
71. UBA52+UBE2R2 complex activates BIRC3 [SIGNOR; PMID 34199813]
72. UBA52+UBE2S complex activates BIRC3 [SIGNOR; PMID 34199813]
73. UBA52+UBE2T complex activates BIRC3 [SIGNOR; PMID 34199813]
74. UBA52+UBE2U complex activates BIRC3 [SIGNOR; PMID 34199813]
75. UBA52+UBE2V1 complex activates BIRC3 [SIGNOR; PMID 34199813]
76. UBA52+UBE2V2 complex activates BIRC3 [SIGNOR; PMID 34199813]
77. UBA52+UBE2W complex activates BIRC3 [SIGNOR; PMID 34199813]
78. UBA52+UBE2Z complex activates BIRC3 [SIGNOR; PMID 34199813]
79. UBB+UBE2A complex activates BIRC3 [SIGNOR; PMID 34199813]
80. UBB+UBE2B complex activates BIRC3 [SIGNOR; PMID 34199813]
81. UBB+UBE2C complex activates BIRC3 [SIGNOR; PMID 34199813]
82. UBB+UBE2D1 complex activates BIRC3 [SIGNOR; PMID 34199813]
83. UBB+UBE2D2 complex activates BIRC3 [SIGNOR; PMID 34199813]
84. UBB+UBE2D3 complex activates BIRC3 [SIGNOR; PMID 34199813]
85. UBB+UBE2D4 complex activates BIRC3 [SIGNOR; PMID 34199813]
86. UBB+UBE2E1 complex activates BIRC3 [SIGNOR; PMID 34199813]
87. UBB+UBE2E2 complex activates BIRC3 [SIGNOR; PMID 34199813]
88. UBB+UBE2E3 complex activates BIRC3 [SIGNOR; PMID 34199813]
89. UBB+UBE2G1 complex activates BIRC3 [SIGNOR; PMID 34199813]
90. UBB+UBE2G2 complex activates BIRC3 [SIGNOR; PMID 34199813]
91. UBB+UBE2H complex activates BIRC3 [SIGNOR; PMID 34199813]
92. UBB+UBE2I complex activates BIRC3 [SIGNOR; PMID 34199813]
93. UBB+UBE2J1 complex activates BIRC3 [SIGNOR; PMID 34199813]
94. UBB+UBE2J2 complex activates BIRC3 [SIGNOR; PMID 34199813]
95. UBB+UBE2K complex activates BIRC3 [SIGNOR; PMID 34199813]
96. UBB+UBE2L3 complex activates BIRC3 [SIGNOR; PMID 34199813]
97. UBB+UBE2L5 complex activates BIRC3 [SIGNOR; PMID 34199813]
98. UBB+UBE2L6 complex activates BIRC3 [SIGNOR; PMID 34199813]
99. UBB+UBE2M complex activates BIRC3 [SIGNOR; PMID 34199813]
100. UBB+UBE2N complex activates BIRC3 [SIGNOR; PMID 34199813]
101. UBB+UBE2NL complex activates BIRC3 [SIGNOR; PMID 34199813]
102. UBB+UBE2Q1 complex activates BIRC3 [SIGNOR; PMID 34199813]
103. UBB+UBE2Q2 complex activates BIRC3 [SIGNOR; PMID 34199813]
104. UBB+UBE2R2 complex activates BIRC3 [SIGNOR; PMID 34199813]
105. UBB+UBE2S complex activates BIRC3 [SIGNOR; PMID 34199813]
106. UBB+UBE2T complex activates BIRC3 [SIGNOR; PMID 34199813]
107. UBB+UBE2U complex activates BIRC3 [SIGNOR; PMID 34199813]
108. UBB+UBE2V1 complex activates BIRC3 [SIGNOR; PMID 34199813]
109. UBB+UBE2V2 complex activates BIRC3 [SIGNOR; PMID 34199813]
110. UBB+UBE2W complex activates BIRC3 [SIGNOR; PMID 34199813]
111. UBB+UBE2Z complex activates BIRC3 [SIGNOR; PMID 34199813]
112. UBC+UBE2A complex activates BIRC3 [SIGNOR; PMID 34199813]
113. UBC+UBE2B complex activates BIRC3 [SIGNOR; PMID 34199813]
114. UBC+UBE2C complex activates BIRC3 [SIGNOR; PMID 34199813]
115. UBC+UBE2D1 complex activates BIRC3 [SIGNOR; PMID 34199813]
116. UBC+UBE2D2 complex activates BIRC3 [SIGNOR; PMID 34199813]
117. UBC+UBE2D3 complex activates BIRC3 [SIGNOR; PMID 34199813]
118. UBC+UBE2D4 complex activates BIRC3 [SIGNOR; PMID 34199813]
119. UBC+UBE2E1 complex activates BIRC3 [SIGNOR; PMID 34199813]
120. UBC+UBE2E2 complex activates BIRC3 [SIGNOR; PMID 34199813]
121. UBC+UBE2E3 complex activates BIRC3 [SIGNOR; PMID 34199813]
122. UBC+UBE2G1 complex activates BIRC3 [SIGNOR; PMID 34199813]
123. UBC+UBE2G2 complex activates BIRC3 [SIGNOR; PMID 34199813]
124. UBC+UBE2H complex activates BIRC3 [SIGNOR; PMID 34199813]
125. UBC+UBE2I complex activates BIRC3 [SIGNOR; PMID 34199813]
126. UBC+UBE2J1 complex activates BIRC3 [SIGNOR; PMID 34199813]
127. UBC+UBE2J2 complex activates BIRC3 [SIGNOR; PMID 34199813]
128. UBC+UBE2K complex activates BIRC3 [SIGNOR; PMID 34199813]
129. UBC+UBE2L3 complex activates BIRC3 [SIGNOR; PMID 34199813]
130. UBC+UBE2L5 complex activates BIRC3 [SIGNOR; PMID 34199813]
131. UBC+UBE2L6 complex activates BIRC3 [SIGNOR; PMID 34199813]
132. UBC+UBE2M complex activates BIRC3 [SIGNOR; PMID 34199813]
133. UBC+UBE2N complex activates BIRC3 [SIGNOR; PMID 34199813]
134. UBC+UBE2NL complex activates BIRC3 [SIGNOR; PMID 34199813]
135. UBC+UBE2Q1 complex activates BIRC3 [SIGNOR; PMID 34199813]
136. UBC+UBE2Q2 complex activates BIRC3 [SIGNOR; PMID 34199813]
137. UBC+UBE2R2 complex activates BIRC3 [SIGNOR; PMID 34199813]
138. UBC+UBE2S complex activates BIRC3 [SIGNOR; PMID 34199813]
139. UBC+UBE2T complex activates BIRC3 [SIGNOR; PMID 34199813]
140. UBC+UBE2U complex activates BIRC3 [SIGNOR; PMID 34199813]
141. UBC+UBE2V1 complex activates BIRC3 [SIGNOR; PMID 34199813]
142. UBC+UBE2V2 complex activates BIRC3 [SIGNOR; PMID 34199813]
143. UBC+UBE2W complex activates BIRC3 [SIGNOR; PMID 34199813]
144. UBC+UBE2Z complex activates BIRC3 [SIGNOR; PMID 34199813]
145. XAF1 (XIAP-associated factor 1) inhibits BIRC3 [InnateDB, SIGNOR; PMID 17613533]
146. Signalling regulators without a cited paper, each acts on BIRC3: CHUK, IKBKB [PhosphoPoint]
147. Signalling regulators without a cited paper, each activates BIRC3: CSF3, ELK1, MYB, NFKB2, NFKBIA, RELA [Wang]
148. Signalling regulators without a cited paper, each inhibits BIRC3: S100B [Wang]
149. NFKB1 complex induces transcription of BIRC3 [DoRothEA-A, ExTRI, HTRI, NTNU.Curated, SIGNOR, TRRUST; PMID 10189354, 10733571, 10751398, 10823821, 11226415, 11297551, 11880364, 12010810, 12239098, 15050749, 15231833, 15723831, 15982633, 16407217, 16467195, 16699010, 16829531, 16982744, 17000776, 17673602, 18226221, 18566231, 19343319, 20959404, 21224428, 21279667, 21765477, 22083956, 23250755, 9733516]
150. NFKB1+NFKB2 complex induces transcription of BIRC3 [DoRothEA-A, ExTRI, HTRI, NTNU.Curated, SIGNOR, TRRUST; PMID 10189354, 10733571, 10751398, 10823821, 11226415, 11297551, 11880364, 12010810, 12239098, 15050749, 15231833, 15723831, 15982633, 16407217, 16467195, 16699010, 16829531, 16982744, 17000776, 17673602, 18226221, 18566231, 19343319, 20959404, 21224428, 21279667, 21765477, 22083956, 23250755, 9733516]
151. NFKB1+REL complex induces transcription of BIRC3 [DoRothEA-A, ExTRI, HTRI, NTNU.Curated, SIGNOR, TRRUST; PMID 10189354, 10733571, 10751398, 10823821, 11226415, 11297551, 11880364, 12010810, 12239098, 15050749, 15231833, 15723831, 15982633, 16407217, 16467195, 16699010, 16829531, 16982744, 17000776, 17673602, 18226221, 18566231, 19343319, 20959404, 21224428, 21279667, 21765477, 22083956, 23250755, 9733516]
152. NFKB1+RELA complex induces transcription of BIRC3 [DoRothEA-A, ExTRI, HTRI, KEGG-MEDICUS, NTNU.Curated, SIGNOR, TRRUST; PMID 10189354, 10733571, 10751398, 10823821, 11226415, 11297551, 11880364, 12010810, 12239098, 15050749, 15231833, 15723831, 15982633, 16407217, 16467195, 16699010, 16829531, 16982744, 17000776, 17673602, 18226221, 18566231, 19343319, 20959404, 21224428, 21279667, 21765477, 22083956, 23250755, 9733516]
153. NFKB1+RELB complex induces transcription of BIRC3 [DoRothEA-A, ExTRI, HTRI, NTNU.Curated, SIGNOR, TRRUST; PMID 10189354, 10733571, 10751398, 10823821, 11226415, 11297551, 11880364, 12010810, 12239098, 15050749, 15231833, 15723831, 15982633, 16407217, 16467195, 16699010, 16829531, 16982744, 17000776, 17673602, 18226221, 18566231, 19343319, 20959404, 21224428, 21279667, 21765477, 22083956, 23250755, 9733516]
154. NFKB2 complex induces transcription of BIRC3 [DoRothEA-A, ExTRI, HTRI, NTNU.Curated, SIGNOR, TRRUST; PMID 10189354, 10733571, 10751398, 10823821, 11226415, 11297551, 11880364, 12010810, 12239098, 15050749, 15231833, 15723831, 15982633, 16407217, 16467195, 16699010, 16829531, 16982744, 17000776, 17673602, 18226221, 18566231, 19343319, 20959404, 21224428, 21279667, 21765477, 22083956, 23250755, 9733516]
155. NFKB2+REL complex induces transcription of BIRC3 [DoRothEA-A, ExTRI, HTRI, NTNU.Curated, SIGNOR, TRRUST; PMID 10189354, 10733571, 10751398, 10823821, 11226415, 11297551, 11880364, 12010810, 12239098, 15050749, 15231833, 15723831, 15982633, 16407217, 16467195, 16699010, 16829531, 16982744, 17000776, 17673602, 18226221, 18566231, 19343319, 20959404, 21224428, 21279667, 21765477, 22083956, 23250755, 9733516]
156. NFKB2+RELA complex induces transcription of BIRC3 [DoRothEA-A, ExTRI, HTRI, NTNU.Curated, SIGNOR, TRRUST; PMID 10189354, 10733571, 10751398, 10823821, 11226415, 11297551, 11880364, 12010810, 12239098, 15050749, 15231833, 15723831, 15982633, 16407217, 16467195, 16699010, 16829531, 16982744, 17000776, 17673602, 18226221, 18566231, 19343319, 20959404, 21224428, 21279667, 21765477, 22083956, 23250755, 9733516]
157. NFKB2+RELB complex induces transcription of BIRC3 [DoRothEA-A, ExTRI, HTRI, NTNU.Curated, SIGNOR, TRRUST; PMID 10189354, 10733571, 10751398, 10823821, 11226415, 11297551, 11880364, 12010810, 12239098, 15050749, 15231833, 15723831, 15982633, 16407217, 16467195, 16699010, 16829531, 16982744, 17000776, 17673602, 18226221, 18566231, 19343319, 20959404, 21224428, 21279667, 21765477, 22083956, 23250755, 9733516]
158. REL complex induces transcription of BIRC3 [DoRothEA-A, ExTRI, HTRI, NTNU.Curated, SIGNOR, TRRUST; PMID 10189354, 10733571, 10751398, 10823821, 11226415, 11297551, 11880364, 12010810, 12239098, 15050749, 15231833, 15723831, 15982633, 16407217, 16467195, 16699010, 16829531, 16982744, 17000776, 17673602, 18226221, 18566231, 19343319, 20959404, 21224428, 21279667, 21765477, 22083956, 23250755, 9733516]
159. RELA complex induces transcription of BIRC3 [DoRothEA-A, ExTRI, HTRI, NTNU.Curated, SIGNOR, TRRUST; PMID 10189354, 10733571, 10751398, 10823821, 11226415, 11297551, 11880364, 12010810, 12239098, 15050749, 15231833, 15723831, 15982633, 16407217, 16467195, 16699010, 16829531, 16982744, 17000776, 17673602, 18226221, 18566231, 19343319, 20959404, 21224428, 21279667, 21765477, 22083956, 23250755, 9733516]
160. RELA+RELB complex induces transcription of BIRC3 [DoRothEA-A, ExTRI, HTRI, NTNU.Curated, SIGNOR, TRRUST; PMID 10189354, 10733571, 10751398, 10823821, 11226415, 11297551, 11880364, 12010810, 12239098, 15050749, 15231833, 15723831, 15982633, 16407217, 16467195, 16699010, 16829531, 16982744, 17000776, 17673602, 18226221, 18566231, 19343319, 20959404, 21224428, 21279667, 21765477, 22083956, 23250755, 9733516]
161. RELB complex induces transcription of BIRC3 [DoRothEA-A, ExTRI, HTRI, NTNU.Curated, SIGNOR, TRRUST; PMID 10189354, 10733571, 10751398, 10823821, 11226415, 11297551, 11880364, 12010810, 12239098, 15050749, 15231833, 15723831, 15982633, 16407217, 16467195, 16699010, 16829531, 16982744, 17000776, 17673602, 18226221, 18566231, 19343319, 20959404, 21224428, 21279667, 21765477, 22083956, 23250755, 9733516]
162. REL+RELA complex induces transcription of BIRC3 [DoRothEA-A, ExTRI, HTRI, NTNU.Curated, SIGNOR, TRRUST; PMID 10189354, 10733571, 10751398, 10823821, 11226415, 11297551, 11880364, 12010810, 12239098, 15050749, 15231833, 15723831, 15982633, 16407217, 16467195, 16699010, 16829531, 16982744, 17000776, 17673602, 18226221, 18566231, 19343319, 20959404, 21224428, 21279667, 21765477, 22083956, 23250755, 9733516]
163. REL+RELB complex induces transcription of BIRC3 [DoRothEA-A, ExTRI, HTRI, NTNU.Curated, SIGNOR, TRRUST; PMID 10189354, 10733571, 10751398, 10823821, 11226415, 11297551, 11880364, 12010810, 12239098, 15050749, 15231833, 15723831, 15982633, 16407217, 16467195, 16699010, 16829531, 16982744, 17000776, 17673602, 18226221, 18566231, 19343319, 20959404, 21224428, 21279667, 21765477, 22083956, 23250755, 9733516]
164. RELA (Transcription factor p65) activates (majority of sources) or inhibits BIRC3 [DoRothEA-A, ExTRI, HTRI, HTRIdb, IntAct, JASPAR, KEGG, NTNU.Curated, RegNetwork, TRED, TRRUST, DoRothEA confidence A; PMID 10733571, 10823821, 11297551, 11880364, 12010810, 15050749, 15231833, 15723831, 16291753, 17000776, 17673602, 18226221, 18566231, 19343319, 21279667, 21765477, 23250755]
165. NFKB1 (Nuclear factor NF-kappa-B p105 subunit) activates (majority of sources) or inhibits BIRC3 [ARACNe-GTEx, ENCODE-proximal, KEGG, RegNetwork, SIGNOR, TRED, TRRUST, DoRothEA confidence A; PMID 10733571, 10823821, 11297551, 11880364, 12010810, 15050749, 15231833, 15723831, 17000776, 17673602, 18566231, 19343319, 9733516]
166. REL (Proto-oncogene c-Rel) induces transcription of BIRC3 [ARACNe-GTEx, ExTRI, JASPAR, TRRUST, DoRothEA confidence A; PMID 11880364, 12414938, 23271966]
167. FOXP3 (Forkhead box protein P3) represses transcription of BIRC3 [ExTRI, HTRIdb, NTNU.Curated; PMID 23201402, 20554955]
168. HIF1A (Hypoxia-inducible factor 1-alpha) induces transcription of BIRC3 [GEREDB, HTRIdb; PMID 17043658, 19828020]
169. AR (Androgen receptor) regulates transcription of BIRC3 [HTRIdb; PMID 20610535]
170. CREB1 (Cyclic AMP-responsive element-binding protein 1) induces transcription of BIRC3 [ExTRI, NTNU.Curated; PMID 20959404]
171. DAXX (Death domain-associated protein 6) represses transcription of BIRC3 [NTNU.Curated; PMID 16982744]
172. DEK (Protein DEK) regulates transcription of BIRC3 [TRRUST; PMID 16829531]
173. ETS1 (Protein C-ets-1) induces transcription of BIRC3 [ARACNe-GTEx, ExTRI, NTNU.Curated, PAZAR, DoRothEA confidence D; PMID 19411629]
174. FOSB+JUN complex induces transcription of BIRC3 [ExTRI, NTNU.Curated; PMID 10751398]
175. FOSB+JUNB complex induces transcription of BIRC3 [ExTRI, NTNU.Curated; PMID 10751398]
176. FOSB+JUND complex induces transcription of BIRC3 [ExTRI, NTNU.Curated; PMID 10751398]
177. FOSL1+JUN complex induces transcription of BIRC3 [ExTRI, NTNU.Curated; PMID 10751398]
178. FOSL1+JUNB complex induces transcription of BIRC3 [ExTRI, NTNU.Curated; PMID 10751398]
179. FOSL1+JUND complex induces transcription of BIRC3 [ExTRI, NTNU.Curated; PMID 10751398]
180. FOSL2+JUN complex induces transcription of BIRC3 [ExTRI, NTNU.Curated; PMID 10751398]
181. FOSL2+JUNB complex induces transcription of BIRC3 [ExTRI, NTNU.Curated; PMID 10751398]
182. FOSL2+JUND complex induces transcription of BIRC3 [ExTRI, NTNU.Curated; PMID 10751398]
183. FOS+JUN complex induces transcription of BIRC3 [ExTRI, NTNU.Curated; PMID 10751398]
184. FOS+JUNB complex induces transcription of BIRC3 [ExTRI, NTNU.Curated; PMID 10751398]
185. FOS+JUND complex induces transcription of BIRC3 [ExTRI, NTNU.Curated; PMID 10751398]
186. FOXO1 (Forkhead box protein O1) represses transcription of BIRC3 [TFactS; PMID 15632117]
187. GLI1 (Transcription activator GLI1) induces transcription of BIRC3 [Pavlidis2021; PMID 26815504]
188. HDAC1 (Histone deacetylase 1) induces transcription of BIRC3 [TRRUST; PMID 17000776]
189. JUN complex induces transcription of BIRC3 [ExTRI, NTNU.Curated; PMID 10751398]
190. JUN (Transcription factor Jun) induces transcription of BIRC3 [NTNU.Curated; PMID 10751398]
191. JUNB complex induces transcription of BIRC3 [ExTRI, NTNU.Curated; PMID 10751398]
192. JUNB+JUND complex induces transcription of BIRC3 [ExTRI, NTNU.Curated; PMID 10751398]
193. JUND complex induces transcription of BIRC3 [ExTRI, NTNU.Curated; PMID 10751398]
194. JUN+JUNB complex induces transcription of BIRC3 [ExTRI, NTNU.Curated; PMID 10751398]
195. JUN+JUND complex induces transcription of BIRC3 [ExTRI, NTNU.Curated; PMID 10751398]
196. KLF4 (Krueppel-like factor 4) induces transcription of BIRC3 [NTNU.Curated; PMID 12919939]
197. RELB (Transcription factor RelB) induces transcription of BIRC3 [ExTRI, NTNU.Curated; PMID 16982744]
198. STAT3 (Signal transducer and activator of transcription 3) induces transcription of BIRC3 [ARACNe-GTEx, ENCODE-proximal, TFactS, DoRothEA confidence A; PMID 16048438]
199. STAT6 (Signal transducer and activator of transcription 6) regulates transcription of BIRC3 [PAZAR; PMID 21828071]
200. ZNF804A (Zinc finger protein 804A) represses transcription of BIRC3 [SIGNOR; PMID 23434502]
201. Transcription factors without a cited paper, each regulates transcription of BIRC3: LEF1, TCF7 [JASPAR, KEGG, DoRothEA confidence C]; TCF7L1, TCF7L2 [HOCOMOCO, JASPAR, KEGG, DoRothEA confidence C]
202. hsa-miR-21 targets the mRNA of BIRC3 [ncRDeathDB; PMID 24472409]
203. hsa-miR-21* targets the mRNA of BIRC3 [ncRDeathDB; PMID 24472409]
204. microRNAs without a cited paper, each targets the mRNA of BIRC3: hsa-miR-34a [miR2Disease]
205. GAS5 acts on BIRC3 [ncRDeathDB; PMID 10647931, 23383264]
206. Binding partners, no direction known: CD40 [HPRD, Wang; PMID 11562359]; GSPT1 [HPRD, SPIKE; PMID 12865429, 16713569]; TRAF1 [HINT, HPRD, InnateDB, IntAct, Lit-BM-17, SPIKE, Wang; PMID 11907583, 16891304, 20385093, 23524849, 33961781, 9384571, 25241761, 25996949, 16713569]; TRAF3 [BioGRID, HINT, InnateDB, Wang; PMID 23612708, 20097753, 23524849]; TRAF6 [HINT, InnateDB; PMID 20097753, 23524849, 24464131]; UBE2D1 [HINT, InnateDB, Lit-BM-17; PMID 12525502, 15494311, 16395405, 21113135, 21931591, 24633224, 34839354, 14960576, 15147886]; UBE2D2 [DIP, HINT, InnateDB, Lit-BM-17; PMID 22902369, 11724934, 11907583, 16547522, 18784070, 21113135, 21393245, 23871895, 25275296, 29191979, 12525502]; UBE2D3 [HINT, InnateDB, Lit-BM-17; PMID 12525502, 21113135, 21331077]; UBE2N [HINT, InnateDB, Lit-BM-17; PMID 16547522, 25260751, 28244869, 18570872, 19690564]

Intercellular roles and location: intracellular, receptor
SIGNOR pathways: IL1 Signaling 
NetPath pathways: TNF-related weak inducer of apoptosis (TWEAK); Tumor necrosis factor (TNF) alpha